Type: small molecule
Organism: Homo sapiens

Targets:
[this small molecule] up-regulates Oxidative_stress (phenotype) (indirect). PMID 29301787
[this small molecule] up-regulates ROS (stimulus) (indirect). PMID 35681445
[this small molecule] up-regulates the activity of SOD1 as its precursor. PMID 29301787
[this small molecule] up-regulates the activity of SOD2 as its precursor. PMID 29301787
[this small molecule] up-regulates the activity of SOD3 as its precursor. PMID 29301787

Regulator: superoxide
Identifier: CHEBI:18421